One subsystem of iECP_1309, a genome-scale metabolic model of Escherichia coli 536: 22 reactions and 32 genes.

1. Enolase, EC 4.2.1.11
   D-Glycerate 2-phosphate <=> H2O + Phosphoenolpyruvate  (cytosol)
   Genes: ECP_2760

2. Pyruvate kinase, EC 2.7.1.40
   ADP + H+ + Phosphoenolpyruvate => ATP + Pyruvate  (cytosol)
   Genes: ECP_1798 or ECP_1623

3. Pyruvate dehydrogenase, EC 1.8.1.4, 1.2.1.51, 1.2.4.1, 2.3.1.12
   Coenzyme A + Nicotinamide adenine dinucleotide + Pyruvate => Acetyl-CoA + CO2 + Nicotinamide adenine dinucleotide - reduced  (cytosol)
   Genes: ECP_0121 and ECP_0122 and ECP_0123

4. Phosphoenolpyruvate synthase, EC 2.7.9.2
   ATP + H2O + Pyruvate => AMP + 2 H+ + Phosphoenolpyruvate + Phosphate  (cytosol)
   Genes: ECP_1649

5. Glucose-1-phosphatase, EC 3.1.3.10
   D-Glucose 1-phosphate + H2O => D-Glucose + Phosphate  (periplasm)
   Genes: ECP_1001

6. Phosphoglycerate mutase, EC 5.4.2.1, 5.4.2.11, 5.4.2.12
   D-Glycerate 2-phosphate <=> 3-Phospho-D-glycerate  (cytosol)
   Genes: ECP_3713 or ECP_4781 or ECP_0766

7. Phosphoglycerate kinase, EC 2.7.2.3
   3-Phospho-D-glycerate + ATP <=> 3-Phospho-D-glyceroyl phosphate + ADP  (cytosol)
   Genes: ECP_2915

8. Glyceraldehyde-3-phosphate dehydrogenase, EC 1.2.1.12, 1.2.1.59
   Glyceraldehyde 3-phosphate + Nicotinamide adenine dinucleotide + Phosphate <=> 3-Phospho-D-glyceroyl phosphate + H+ + Nicotinamide adenine dinucleotide - reduced  (cytosol)
   Genes: ECP_1727

9. Fructose 6-phosphate aldolase, EC 4.1.2
   D-Fructose 6-phosphate <=> Dihydroxyacetone + Glyceraldehyde 3-phosphate  (cytosol)
   Genes: ECP_0838 or ECP_4160

10. Fructose-bisphosphate aldolase, EC 4.1.2.13
   D-Fructose 1,6-bisphosphate <=> Dihydroxyacetone phosphate + Glyceraldehyde 3-phosphate  (cytosol)
   Genes: ECP_2135 or ECP_1721 or ECP_2914

11. Triose-phosphate isomerase, EC 5.3.1.1
   Dihydroxyacetone phosphate <=> Glyceraldehyde 3-phosphate  (cytosol)
   Genes: ECP_4128

12. Fructose-bisphosphatase, EC 3.1.3.11
   D-Fructose 1,6-bisphosphate + H2O => D-Fructose 6-phosphate + Phosphate  (cytosol)
   Genes: ECP_4134 or ECP_4481 or ECP_2924

13. Phosphofructokinase, EC 2.7.1.11
   ATP + D-Fructose 6-phosphate => ADP + D-Fructose 1,6-bisphosphate + H+  (cytosol)
   Genes: ECP_4125 or ECP_1670

14. Glucose-6-phosphate isomerase, EC 5.3.1.9
   D-Glucose 6-phosphate <=> D-Fructose 6-phosphate  (cytosol)
   Genes: ECP_4243

15. 1,4-alpha-glucan branching enzyme (glycogen -> bglycogen), EC 2.4.1.18
   Glycogen => Branching glycogen  (cytosol)
   Genes: ECP_3526

16. Glycogen phosphorylase, EC 2.4.1.1
   Branching glycogen + Phosphate => D-Glucose 1-phosphate  (cytosol)
   Genes: ECP_3503

17. Glucose-1-phosphate adenylyltransferase, EC 2.7.7.27
   ATP + D-Glucose 1-phosphate + H+ => ADPglucose + Diphosphate  (cytosol)
   Genes: ECP_3524

18. Glycogen synthase (ADPGlc), EC 2.4.1.21
   ADPglucose => ADP + Glycogen + H+  (cytosol)
   Genes: ECP_3523

19. Glycogen phosphorylase
   Glycogen + Phosphate => D-Glucose 1-phosphate  (cytosol)
   Genes: ECP_3503

20. Glycogen debranching enzyme (bglycogen -> glycogen), EC 2.4.1.18
   Branching glycogen => Glycogen  (cytosol)
   Genes: ECP_3525

21. Glucose-6-phosphate phosphatase, EC 3.1.3.9, 3.1.3.58
   D-Glucose 6-phosphate + H2O => D-Glucose + Phosphate  (cytosol)
   Genes: ECP_0835

22. Hexokinase (D-glucose:ATP), EC 2.7.1.1, 2.7.1.2
   ATP + D-Glucose => ADP + D-Glucose 6-phosphate + H+  (cytosol)
   Genes: ECP_2414

Genes: ECP_2760, ECP_0838, ECP_4160, ECP_2135, ECP_1721, ECP_2914, ECP_4134, ECP_4481, ECP_2924, ECP_1001, ECP_1727, ECP_3526, ECP_0835, ECP_3503, ECP_3523, ECP_3525, ECP_3524, ECP_2414, ECP_0121, ECP_0122, ECP_0123, ECP_4125, ECP_1670, ECP_4243, ECP_2915, ECP_3713, ECP_4781, ECP_0766, ECP_1649, ECP_1798, ECP_1623, ECP_4128

Subsystem: Glycolysis/Gluconeogenesis